# Li-Fraumeni syndrome
Organism: Homo sapiens
Source: UniProt keyword, keyword

Members (3):
1. CDKN2A, CHEK2, TP53